An enzyme

[Reaction]
- 3,4-dihydroxyphenylacetate + O2 = 2-hydroxy-5-carboxymethylmuconate semialdehyde

[Reactions in KEGG]
- 3,4-Dihydroxyphenylacetate + Oxygen <=> 2-Hydroxy-5-carboxymethylmuconate semialdehyde (R03303)

[Substrates]
- 3,4-dihydroxyphenylacetate; O2

[Products]
- 2-hydroxy-5-carboxymethylmuconate semialdehyde

[Pathways]
- Tyrosine metabolism (map00350)
- Metabolic pathways (map01100)
- Microbial metabolism in diverse environments (map01120)

The enzyme described above: 3,4-dihydroxyphenylacetate 2,3-dioxygenase
EC 1.13.11.15
Class: Oxidoreductases > Acting on single donors with incorporation of molecular oxygen (oxygenases) > With incorporation of two atoms of oxygen
Systematic name: 3,4-dihydroxyphenylacetate:oxygen 2,3-oxidoreductase (ring-opening)
Also called: 3,4-dihydroxyphenylacetic acid 2,3-dioxygenase; HPC dioxygenase; homoprotocatechuate 2,3-dioxygenase; 3,4-dihydroxyphenylacetate:oxygen 2,3-oxidoreductase (decyclizing)

[Comment]
- An iron protein.

[Orthologs]
- 3,4-dihydroxyphenylacetate 2,3-dioxygenase (hpaD, hpcB, K00455)

[History]
- EC 1.13.11.15 created 1972

[References]
- ADACHI K et al. METABOLISM OF P-HYDROXYPHENYLACETIC ACID IN PSEUDOMONAS OVALIS. Biochim Biophys Acta 93:483-93 (1964) PMID:14263147
- Barbour MG and Bayly RC. Control of meta-cleavage degradation of 4-hydroxyphenylacetate in Pseudomonas putida. J Bacteriol 147:844-50 (1981) PMID:6895079
- Kutty RK et al. Degradation of (+/-)-synephrine by Arthrobacter synephrinum. Oxidation of 3,4-dihydroxyphenylacetate to 2-hydroxy-5-carboxymethyl-muconate semialdehyde. Biochem J 167:163-70 (1977) PMID:588248
